Text mining of the figure suggests these Homo sapiens genes: EGFR, TNF, CCND1, SRC, RIPK1, RIPK3, MLKL, MTOR, HDAC1

Caption: Schematic presentation of current evidence on Cx32 association with signaling pathways regulating proliferative and cell death processes. Cx32 inhibits the PI3K/Akt pathway, sensitizing HCC cells to doxorubicin, inhibits cell migration and invasion via p53 regulation, and enhances necroptosis via RIPK3/MLKL regulation. Regarding cell growth and proliferation, Cx32, despite activating ERK via the EGFR pathway, decreases CSCs expansion via the PI3K/Akt pathway blockage, demonstrating an anti-tumorigenic effect. Created with BioRender.com
Paper: Understanding the Role of Connexins in Hepatocellular Carcinoma: Molecular and Prognostic Implications. Stavros P. Papadakos, et al. Cancers (Basel). 2024 Apr;16(8). PMC11048329, F3
Pathway figure: Schematic presentation of current evidence on Cx32 association with signaling pathways regulating proliferative and cell death processes
